Influence of TGFB1 on the balance between the canonical WNT/Beta-catenin signaling and PPARG
Bronchopulmonary Dysplasia: Crosstalk Between PPARγ, WNT/β-Catenin and TGF-β Pathways; The Potential Therapeutic Role of PPARγ Agonists. Yves Lecarpentier, et al. Front Pediatr. 2019;7:176. PMC6509750, Figure 3

Influence of TGF-β1 on the balance between the canonical WNT/β-catenin signaling and PPARγ. In the presence of the WNT ligands, the WNT receptor binds both LRP5/6 and FZD receptors to initiate LRP phosphorylation and DSH-mediated Frizzled internalization. This leads to the dissociation of the GSK-3 β/AXIN/APC destruction complex. Phosphorylation of β-catenin is inhibited and β-catenin accumulates in the cytosol and then translocates to the nucleus to bind TCF-LEF transcription factors. This leads to the WNT-response gene transcription (PDK, MCT-1, cMyc, and Cyclin D1). PPARγ inhibits the β-catenin/TCF-LEF-induced activation of WNT target genes. TGF-β also enhances WNT signaling through the inhibition of DKK1. DKK1 is activated by PPARγ. TGF-β1 binds type 2 TGF-βR2 receptor (TGF-βR2), which recruits type 1 TGF-βR1 receptor (TGF-βR1). This results in the formation of a heterotetramer that phosphorylates Smad. The Smad complex then translocates to the nucleus and regulates the transcription of target genes (CTGF, COL1A). A non-Smad pathway also occurs through PI3K-AKT. PTEN inhibits PI3K-AKT and PPARγ inhibits AKT. APC, adenomatous polyposis coli; CTGF, Connective tissue growth factor; DKK1, Dickkopf-1; DSH, Disheveled; FZD, Frizzled; GSK-3β, glycogen synthase kinase-3β; LRP5/6, low-density lipoprotein receptor-related protein 5/6; MCT-1, monocarboxylate lactate transporter-1; PPARγ, peroxisome proliferator-activated receptor gamma; PI3K, phosphatidylinositol 3-kinase and AKT, AKT/Protein Kinase B; PTEN, Phosphatase and tensin homolog; PDK, pyruvate; dehydrogenase kinase; TCF/LEF, T-cell factor/lymphoid enhancer factor; TGF, Transforming Growth Factor.

Candidate Homo sapiens genes, from OCR of the figure and alias matching: DKK1, LRP6, LRP5, PTEN, APC, CTNNB1
